G6PD
Type: protein
Organism: Homo sapiens
Identifier: P11413
Protein name: Glucose-6-phosphate 1-dehydrogenase

Targets:
- G6PD up-regulates the quantity of 6-O-phosphono-D-glucono-1,5-lactone (small molecule) by chemical modification. PMID 24769394
- G6PD up-regulates the quantity of NADPH(4-) (small molecule) by chemical modification. PMID 24769394
- G6PD down-regulates the quantity of NADP(3-) (small molecule) by chemical modification. PMID 24769394
- G6PD down-regulates the quantity of alpha-D-glucose 6-phosphate(2-) (small molecule) by chemical modification. PMID 24769394